Phosphatidylethanolamine biosynthesis in Desulfotalea psychrophila (strain LSv54 / DSM 12343)

Class: Phospholipid metabolism

Sub-pathway: phosphatidylethanolamine from CDP-diacylglycerol
Step 2 of 2: Phosphatidylserine decarboxylase proenzyme, gene psd (DP2771), UniProt Q6AJI0, EC 4.1.1.65
  a 1,2-diacyl-sn-glycero-3-phospho-L-serine + H(+) = a 1,2-diacyl-sn-glycero-3-phosphoethanolamine + CO2 [RHEA:20828]
  Cofactors: pyruvate
  Location: Cell membrane; Peripheral membrane protein
  Evidence for the pathway: by sequence model
